MNXR145755: NAD diphosphatase

Reaction: 2 H(+) (MNXM1) + beta-nicotinamide D-ribonucleotide (MNXM355) + AMP (MNXM728294) = NAD(+) (MNXM8) + H2O (WATER)
Mass and charge balanced.
EC numbers: 3.6.1.22 (NAD(+) diphosphatase); 3.6.1.9 (nucleotide diphosphatase)

The same reaction in each source database:
- BiGG NADDP (NAD diphosphatase): AMP C10H12N5O7P + 2 H+ + NMN C11H14N2O8P = H2O H2O + Nicotinamide adenine dinucleotide
- BiGG NADDPe (NAD diphosphatase (extracellular)): AMP C10H12N5O7P + 2 H+ + NMN C11H14N2O8P = H2O H2O + Nicotinamide adenine dinucleotide
- BiGG NADDPp (NAD diphosphatase peroxisomal): AMP C10H12N5O7P + 2 H+ + NMN C11H14N2O8P = H2O H2O + Nicotinamide adenine dinucleotide
- BiGG NADDPp_1 (NAD diphosphatase, peroxisomal): AMP C10H12N5O7P + NMN C11H14N2O8P = H2O H2O + Nicotinamide adenine dinucleotide
- BiGG NPH (NAD+ phosphohydrolase): AMP C10H12N5O7P + 3 H+ + NMN C11H14N2O8P = H2O H2O + Nicotinamide adenine dinucleotide
- KEGG R00103 (NAD+ phosphohydrolase): NAD+ + H2O <=> AMP + Nicotinamide D-ribonucleotide
- MetaCyc NADPYROPHOSPHAT-RXN: NAD+ + H2O => AMP + beta-nicotinamide D-ribonucleotide + 2 H+
- Rhea 11800: NAD(+) + H2O = beta-nicotinamide D-ribonucleotide + AMP + 2 H(+)
- SABIO-RK 684: NAD+ + H2O = AMP + Nicotinamide nucleotide
- ModelSEED rxn00076 (NAD+ phosphohydrolase; NAD diphosphatase; NAD+ diphosphatase; NADH pyrophosphatase; NADP pyrophosphatase; R00103; RXNBWI-18; nicotinamide adenine dinucleotide pyrophosphatase): H2O + NAD = AMP + 2 H+ + Nicotinamide ribonucleotide
- ModelSEED rxn20269 (NADP pyrophosphatase; NAD diphosphatase; NAD+ diphosphatase; NAD+ phosphohydrolase; NADH pyrophosphatase; NADPYROPHOSPHAT-RXN.p; RXNBWI-18; nicotinamide adenine dinucleotide pyrophosphatase): H2O + NAD = AMP + 2 H+ + Nicotinamide ribonucleotide
- ModelSEED rxn30410 (NAD diphosphatase, peroxisomal; NAD diphosphatase; NAD+ diphosphatase; NAD+ phosphohydrolase; NADDPp; NADH pyrophosphatase; NADP pyrophosphatase; RXNBWI-18; nicotinamide adenine dinucleotide pyrophosphatase): H2O + NAD = AMP + 2 H+ + Nicotinamide ribonucleotide
- ModelSEED rxn33290 (RXNBWI-18.d; NAD diphosphatase; NAD+ diphosphatase; NAD+ phosphohydrolase; NADH pyrophosphatase; NADP pyrophosphatase; RXNBWI-18; nicotinamide adenine dinucleotide pyrophosphatase): H2O + NAD = AMP + 2 H+ + Nicotinamide ribonucleotide
- ModelSEED rxn38181 (NADPYROPHOSPHAT-RXN.e; NAD diphosphatase; NAD+ diphosphatase; NAD+ phosphohydrolase; NADH pyrophosphatase; NADP pyrophosphatase; RXNBWI-18; nicotinamide adenine dinucleotide pyrophosphatase): H2O + NAD = AMP + 2 H+ + Nicotinamide ribonucleotide
- VMH HMR_4263: Water + Nicotinamide adenine dinucleotide => 2 h + AMP + NMN
- VMH NADDP: Water + Nicotinamide adenine dinucleotide => 2 h + AMP + NMN
